Enolase-phosphatase E1 (gene ENOPH1, UniProt Q9UHY7, HMDBP08716, locus 4q21.22); also called 2,3-diketo-5-methylthio-1-phosphopentane phosphatase, MASA homolog

Organism: Homo sapiens
EC: 3.1.3.77
Location: Nucleus; Cytoplasm
General function: Involved in catalytic activity
Specific function: Bifunctional enzyme that catalyzes the enolization of 2,3-diketo-5-methylthiopentyl-1-phosphate (DK-MTP-1-P) into the intermediate 2-hydroxy-3-keto-5-methylthiopentenyl-1-phosphate (HK-MTPenyl-1-P), which is then dephosphorylated to form the acireductone 1,2-dihydroxy-3-keto-5-methylthiopentene (DHK-MTPene).
Domains: Hydrolase (PF00702), HAD_2 (PF13419)

Reactions:
reaction R07395 (experimental data)

Associated metabolites:
Magnesium; Phosphate; Water; 5-(Methylthio)-2,3-dioxopentyl phosphate; 1,2-Dihydroxy-3-keto-5-methylthiopentene

Pathways:
Cysteine and methionine metabolism (map00270); L-methionine biosynthesis via salvage pathway

Gene Ontology:
Biological process: L-methionine salvage from methylthioadenosine; polyamine metabolic process
Cellular component: cytosol; nucleus
Function: ion binding; cation binding; metal ion binding; hydrolase activity, acting on ester bonds; binding; catalytic activity; hydrolase activity; phosphoric ester hydrolase activity; phosphatase activity; phosphoglycolate phosphatase activity; acireductone synthase activity
Molecular function: magnesium ion binding; acireductone synthase activity; phosphoglycolate phosphatase activity
Process: metabolic process; cellular metabolic process; cellular amino acid and derivative metabolic process; cellular amino acid metabolic process; cellular amino acid biosynthetic process; amino acid salvage; l-methionine salvage from methylthioadenosine

References:
PMID 14702039, PMID 15489334, PMID 10931946, PMID 15843022